Caption: Postulated metabolic pathway for conversion of daidzein to equol in Lactococcus 20-92. Asymmetric carbons of the molecules are indicated by asterisks.
Paper: Cloning and Expression of a Novel NADP(H)-Dependent Daidzein Reductase, an Enzyme Involved in the Metabolism of Daidzein, from Equol-Producing Lactococcus Strain 20-92 . Yoshikazu Shimada, et al. Appl Environ Microbiol. 2010 Sep;76(17):5892-5901. PMC2935058, F9
Pathway figure: Postulated metabolic pathway for conversion of daidzein to equol in Lactococcus 20-92
